Butyrate pathway in the recombinant E
Metabolic engineering of Escherichia coli for the production of butyric acid at high titer and productivity. Liang Wang, et al. Biotechnol Biofuels. 2019;12:62. PMC6429758, F1

Butyrate pathway in the recombinant E. coli strains used in this study. In this proposed pathway, xylose is transported by the ABC transporter (XylFGH) and glucose is transported by its PTS system. PPP, pentose-phosphate pathway; PFL, pyruvate formate–lyase; FHL, formate hydrogen–lyase; THL, thiolase; HBD, hydroxybutyryl-CoA dehydrogenase; CRT, crotonase; TER, transenoyl-CoA reductase; PTB, phosphotransbutyrylase; BUK, butyrate kinase. HBD, CRT, PTB and BUK are from C. acetobutylicum. Ter is from T. denticola. Other enzymes are from E. coli. The native pathways of anaerobically growing E. coli at the pyruvate/phosphoenolpyruvate node and the mutations (marked by “X”) in strain BEM9 are listed in the boxed area. PFL, another native enzyme at the pyruvate node catalyzes the conversion of pyruvate to acetyl-CoA, the starting point of the butyrate pathway. PYK, pyruvate kinase; FRD-ABCD, fumarate reductase, the terminal enzyme of the PEP-succinate pathway; PTA, phosphotransacetylase; ACK-A, acetate kinase; ADH-E, acetaldehyde/alcohol dehydrogenase; LDH, D-lactate dehydrogenase
